FURIN (Homo sapiens): relations recorded in INOH
These relations were computed from reaction records, so a cited paper may support only one of the underlying steps. Where INOH names a whole class, such as kinases, every member is listed, tested or not.

FURIN changes the state of NOTCH1 [PMID 9244302, 9653148, 9727485, 10075724, 10221902, 10669757 and 8 more]; NOTCH2 [PMID 9244302, 9653148, 9727485, 10075724, 10221902, 10669757 and 6 more]; NOTCH3 [PMID 9244302, 9653148, 9727485, 10075724, 10221902, 10669757 and 6 more]; NOTCH4 [PMID 9244302, 9653148, 9727485, 10075724, 10221902, 10669757 and 6 more].